Pathway figure: Schematic diagram illustrating the mechanism of anti-inflammatory action of MET during the development of apical periodontitis
Paper: Metformin attenuates alveolar bone destruction in mice with apical periodontitis and inhibits pro-inflammatory cytokine synthesis in lipopolysaccharide-stimulated RAW264.7 through the AMPK-mTOR-NF-κB pathway. Chunmei Ren, et al. Front Immunol. 2025;16(NA). PMC12351400, F6
Candidate Homo sapiens genes, from OCR of the figure and alias matching: MICE, MTOR, TNF
Candidate Mus musculus genes, from OCR of the figure and alias matching: ap, Mtor, Tnf

Caption: Schematic diagram illustrating the mechanism of anti-inflammatory action of MET during the development of apical periodontitis. MET is transported to macrophages through an organic cation transporter and activates the AMPK signaling pathway. The activation of AMPK signaling suppresses the mTOR signaling pathway, and consequently, NF-κB activity. Inhibiting NF-κB activity reduces the synthesis of inflammatory cytokines such as Il1a, Il1b, Il6, Tnfa, and Mcp1, which increases during inflammation, thereby reducing inflammatory bone resorption in apical periodontitis. In the periapical region, the reduction in cytokine levels by MET may prevent excessive osteoclast differentiation and activity, thereby mitigating inflammatory bone loss during apical periodontitis. The scheme was created using Adobe Illustrator 2024 and Photoshop 2024 software
